L(+)-tartrate dehydratase subunit beta (ttdB, b3062, UniProt P0AC35); also called L-TTD beta

Organism: Escherichia coli K-12 MG1655
EC: 4.2.1.32
General function: Involved in hydro-lyase activity
Specific function: (R,R)-tartrate = oxaloacetate + H(2)O

Pathways:
glycolate and glyoxylate degradation II (PW002021); Glyoxylate and dicarboxylate metabolism (ec00630)

Metabolites:
Oxalacetic acid; Tartaric acid; Water

Gene Ontology:
Function: carbon-oxygen lyase activity; catalytic activity; hydro-lyase activity; lyase activity

References:
PMID 9278503, PMID 16738553, PMID 3297921, PMID 16804186, PMID 8371115